The Resistance-Nodulation-Cell Division (RND) Superfamily (TC 2.A.6) (part 3 of 3)

Transporter Classification Database family. Class 2: Electrochemical Potential-driven Transporters; subclass 2.A: Porters (uniporters, symporters, antiporters). Superfamily: Resistance-Nodulation-Cell Division (RND) Superfamily. 142 transport systems.

2.A.6.5.5  Mycobacterial heme acquisition system, Rv0202c - Rv0207c. Takes up free heme and heme from hemoglobin as an iron source. May function with Rv0206c (MmpL3; TC#2.A.6.5.6) and Rv0202c (Tullius et al., 2011). However, see description of MmpL3 (2.A.6.5.6)
Example: Heme uptake system of Mycobacterium tuberculosis MmpL11 (P65374) [Actinobacteria]
Substrates: ferroheme b
Protein: mmpL11 (P65374) - Heme uptake protein MmpL11 - Mycobacterium tuberculosis (strain CDC 1551 / Oshkosh) - 11 TMS - Cell membrane / Multi-pass membrane protein
PMIDs: 9634230, 12218036
Pfam: PF03176

2.A.6.5.6  MmpL3 (Rv0206; 944 aas) May function with MmpL11 (TC# 2.A.6.5.5) (Tullius et al., 2011). MmpL3 exports trehalose monomycolate, involved in mycolic acid donation to the cell wall core (Tahlan et al., 2012). SQ109, a 1,2,-diamine related to ethambutol is an inhibitor of MmpL3 (Tahlan et al., 2012).
Example: MmpL3 of Mycobacterium tuberculosis (O53657) [Bacteria]
Substrates: hydron, water, mycolic acid, trehalose monomycolate
Protein: mmpL3 (O53657) - Trehalose monomycolate exporter MmpL3 - Mycobacterium tuberculosis (strain CDC 1551 / Oshkosh) - 12 TMS - Cell membrane / Multi-pass membrane protein
PMIDs: 9634230, 12218036
Pfam: PF03176

2.A.6.5.7  Siderophore export transporter, MmpL4 (Wells et al. 2013). Functions with MmpS4 (TC#8.A.35.1.1) which is essential for transport activity. MmpL4/MmpS4 and MmpL5/MmpS5 (TC# 2.A.6.5.8 and TC# 8.A.35.1.2, respectively) are two siderophore exporters that overlap in function (Wells et al. 2013).
Example: MmpL4 of Mycobacterium tuberculosis [Actinobacteria]
Substrates: siderophore
Protein: mmpL4 (O53735) - Siderophore exporter MmpL4 - Mycobacterium tuberculosis (strain CDC 1551 / Oshkosh) - 11 TMS - Cell membrane / Multi-pass membrane protein

2.A.6.5.8  Siderophore exporter, MmpL5. Functions with MmpS5, and both proteins are essential for transport activitiy (Wells et al. 2013).
Example: MmpL5 of Mycobacterium tuberculosis 2.A.6.6: The Eukaryotic (Putative) Sterol Transporter (EST) Family [Actinobacteria]
Substrates: siderophore
Protein: mmpL5 (O53784) - Siderophore exporter MmpL5 - Mycobacterium tuberculosis (strain CDC 1551 / Oshkosh) - 12 TMS - Cell membrane / Multi-pass membrane protein

2.A.6.5.9  The MmpL-like protein of 1138 aas (sequence similarity is observed only in the hydrophilic extracytoplasmic regions of both proteins (residues 452-665 in PIP)
Example: MmpL-like protein of Bacillus weihenstephanensis (A9VJD5) [Bacteria, Bacillota]
Protein: A9VJD5 - MMPL domain protein - Bacillus weihenstephanensis (strain KBAB4) - 12 TMS - Cell membrane / Multi-pass membrane protein
PMIDs: 17434157

2.A.6.5.10  Multidrug resistance protein, CmpL1, of 772 aas and 12 TMSs. Mutants are hypersusceptible to multiple antibiotics, have growth deficiencies in minimal medium and accumulate intracellular trehalose monocorynomycolates, free corynomycolates, and a previously uncharacterized corynomycolate-containing lipid. It is inferred that this transporter exports one or more of these lipids. Evidence for a pmf-dependent mechanism was obtained (Yang et al. 2014).
Example: CmpL1 of Corynebacterium glutamicum [Bacteria, Actinomycetota]
Substrates: drug
Protein: CGL_RS14285 (Q8NLS1) - Predicted drug exporters of the RND superfamily - Corynebacterium glutamicum (strain ATCC 13032 / DSM 20300 / JCM 1318 / LMG 3730 / NCIMB 10025) - 12 TMS

2.A.6.5.11  CmpL4 of 801 aas and 12 TMSs. Multidrug resistance protein of 801 aas and 12 TMSs. Mutants are hypersusceptible to multiple antibiotics, have growth deficiencies in minimal medium and accumulate intracellular trehalose monocorynomycolates, free corynomycolates, and a previously uncharacterized corynomycolate-containing lipid. It is inferred that this transporter exports one or more of these lipids. Evidence for a pmf-dependent mechanism was obtained (Yang et al. 2014).
Example: CmpL4 of Corynebacterium glutamicum [Bacteria, Actinomycetota]
Substrates: drug
Protein: CGL_RS01225 (Q8NTS1) - Predicted drug exporters of the RND superfamily - Corynebacterium glutamicum (strain ATCC 13032 / DSM 20300 / JCM 1318 / LMG 3730 / NCIMB 10025) - 12 TMS

2.A.6.5.12  MmpL4a of 959 aas and 12 TMSs. A rough morphotype has a Y842H mutation that causes a deficiency in glycopeptidolipid production and a gain in the capacity to produce cords in vitro. In zebrafish, increased virulence of the M. bolletii R variant over the parental S strain was noted, involving massive production of serpentine cords, abscess formation and rapid larval death. Tyr842 is conserved in several MmpL proteins (Bernut et al. 2016).
Example: MmpL4a of Mycobacterium abscessus subsp. bolletii [Bacteria, Actinomycetota]
Protein: A5A9P9 - Membrane protein - Mycobacterium chelonae - 12 TMS

2.A.6.5.13  Lipid (acyl and diacyl trehalose) exporter of 1002 aas and 12 TMSs, MmpL10 (Bailo et al. 2015). A 12 TMS topology has been determined (Belardinelli and Jackson 2017).
Example: MmpL10 of Mycobacterium tuberculosis [Bacteria, Actinomycetota]
Substrates: acyl alpha,alpha-trehalose
Protein: mmpL10 (P9WJU1) - Acyltrehalose exporter MmpL10 - Mycobacterium tuberculosis (strain ATCC 25618 / H37Rv) - 12 TMS - Cell inner membrane / Multi-pass membrane protein

2.A.6.5.14  Uncharacterized MmpL-like efflux pump of 843 aas and 12 TMSs
Example: MmpL of Entamoeba histolytica [Eukaryota, Evosea]
Protein: C4M1F4 - MmpL efflux pump, putative - Entamoeba histolytica - 12 TMS

2.A.6.5.15  Fatty acid efflux MMPL transporter, FarE, of 829 aas and 12 TMSs in a 1 + 3 + 2 + 1 + 3 + 2 TMS arrangement (Malwal and Oldfield 2021). FarE has the same set of "active-site" residues as those found in the mycobacterial MmpL3s (TC# 2.A.6.5.6), and in the homolog from Trypanosoma cruzi (TC# 2.A.6.5.16).
Example: FarE of Staphylococcus aureus [Bacteria, Bacillota]
Substrates: fatty acid
Protein: QWF26000.1 - fatty acid efflux MMPL transporter FarE - Staphylococcus aureus subsp. aureus RN4220 - 13 TMS

2.A.6.5.16  MmpL efflux pump of 866 aas and 12 TMSs (Bradwell et al. 2018).
Example: MmpL pump of Trypanosoma cruzi [Eukaryota, Euglenozoa]
Protein: RNC48132.1 - MmpL efflux pump - Trypanosoma cruzi - 12 TMS

2.A.6.5.17  MMPL3-like protein, a fatty acid transporter of 920 aas and 12 TMSs in a 1 + 5 + 1 + 5 TMS arrangement (Malwal and Oldfield 2022). Homologs of MmpL3 contain "MmpL3-like" (MMPL) transmembrane (TM) domains in many protozoa, including Trypanosoma cruzi, as well as in the bacterium Staphylococcus aureus, where the fatty acid transporter FarE (TC#2.A.6.5.15) has the same set of "active-site" residues as those found in the mycobacterial MmpL3s, and in T. cruzi. There are strong sequence and predicted structural similarities between the TM proton-translocation domain seen in the X-ray structures of mycobacterial MmpL3s and several human as well as fungal lipid transporters, leading to the proposal that there are similar proteins in apicomplexan parasites, and in plants. The animal, fungal, apicomplexan, and plant proteins have larger extra-membrane domains than are found in the bacterial MmpL3, but they have a similar TM domain architecture (Malwal and Oldfield 2022).
Example: This family has the NPC1 fold (Ferrada and Superti-Furga 2022). [Bacteria, Actinomycetota, MMPL-like protein of Propionibacterium australiense, 2.A.6.6: The Eukaryotic (Putative) Sterol Transporter (EST) Family]
Substrates: lipid
Protein: SYZ32255.1 - Membrane transport protein MMPL-like - Propionibacterium australiense - 12 TMS

2.A.6.5.42  ,3-diacyl-α, α'-D-trehalose-2'-sulfate (sulfatide precursor) exporter, MmpL8 (Domenech et al., 2004)Gram-positive bacteriaMmpL8 of Mycobacterium tuberculosis (CAB10022)

Subfamily 2.A.6.6: The Eukaryotic (Putative) Sterol Transporter (EST) Family

2.A.6.6.1  Niemann-Pick C1 AND C2 disease proteins (together may form a possible lipid/cholesterol exporter from lysosomes to other cellular sites) (Sleat et al., 2004). NPC1 deficiency causes lysosomal retention of cholesterol, sphingolipids, phospholipids, and glycolipids (Infante et al. 2008 a). NPC1 binds cholesterol, 25-hydroxycholesterol and various oxysterols (Infante et al. 2008 b; Liu et al., 2009 ). Soluble NPC2 binds cholesterol, and then passes it to the N-terminal domain of membranous NPC1 (Abi-Mosleh et al., 2009). Cholesterol trafficking in Niemann-Pick C-deficient cells is reviewed by Peake and Vance (2010).
Example: NPC1 and NPC2 of Homo sapiens NPC1 (AAH63302) NPC2 (AAH02532) [Animals]
Substrates: cholesterol
Proteins: NPC1 (O15118) - NPC intracellular cholesterol transporter 1 - Homo sapiens (Human) - 13 TMS - Late endosome membrane / Multi-pass membrane protein; NPC2 (P61916) - NPC intracellular cholesterol transporter 2 - Homo sapiens (Human)
Structures: 3GKH, 3GKI, 3GKJ, 3jd8, 5i31, 5F18, 5F1B, 5HNS, 5JNX, 5KWY, 5U73, 5U74, 6UOX, 6W5R, 6W5S, 6W5T, 6W5U, 6W5V
OMIM: 257220, 607623, 601015, 607625
PMIDs: 9211849, 10425213, 11754101, 15489334, 9927649, 19159218, 9634529, 10521290, 10521297, 10480349, 11182931, 11349231, 11333381, 11545687, 11479732, 12408188, 12401890, 12554680, 12955717, 16098014, 15774455, 16126423, 16802107, 8418812, 11125141, 16548883, 11567215, 12447927, 15937921
Pfam: PF02460, PF02221

2.A.6.6.2  Patched (Ptc) segmentation polarity protein Animals "Patched" of Drosophila melanogaster
Protein: ptc (P18502) - Protein patched - Drosophila melanogaster (Fruit fly) - 12 TMS - Membrane / Multi-pass membrane protein
PMIDs: 2582494, 2797178, 10731132, 12537572
Pfam: PF02460

2.A.6.6.3  Yeast membrane protein YPL006w Protein, yeast YPL006w of Saccharomyces cerevisiae
Proteins: NCR1 (Q12200) - NPC intracellular sterol transporter 1-related protein 1 - Saccharomyces cerevisiae (strain ATCC 204508 / S288c) (Baker's yeast) - 13 TMS - Vacuole membrane / Multi-pass membrane protein; NPC2 (Q12408) - Phosphatidylglycerol/phosphatidylinositol transfer protein - Saccharomyces cerevisiae (strain ATCC 204508 / S288c) (Baker's yeast) - 1 TMS - Vacuole
Structures: 6R4L, 6R4M, 6R4N
PMIDs: 9169875, 14562095, 14562106, 14970192, 15522102, 16138904
Pfam: PF02460

2.A.6.6.4  SREBP cleavage-activating protein, SCAP Animals SCAP of Cricetulus griseus
Protein: SCAP (P97260) - Sterol regulatory element-binding protein cleavage-activating protein - Cricetulus griseus (Chinese hamster) (Cricetulus barabensis griseus) - 7 TMS - Endoplasmic reticulum membrane / Multi-pass membrane protein
PMIDs: 8898195, 12482938, 9488713, 9642295, 10497220, 10500160, 10896675, 12193656, 15260976, 15899885, 15728349, 17428919
Pfam: PF00400

2.A.6.6.5  3-hydroxy-3-methylglutaryl (HMG)-CoA reductase Animals HMG-CoA reductase of Homo sapiens
Substrates: electron
Protein: HMGCR (P04035) - 3-hydroxy-3-methylglutaryl-coenzyme A reductase - Homo sapiens (Human) - 7 TMS - Endoplasmic reticulum membrane / Multi-pass membrane protein
Structures: 1DQ8, 1DQ9, 1DQA, 1HW8, 1HW9, 1HWI, 1HWJ, 1HWK, 1HWL, 2Q1L, 2Q6B, 2Q6C, 2R4F, 3BGL, 3CCT, 3CCW, 3CCZ, 3CD0, 3CD5, 3CD7, 3CDA, 3CDB
OMIM: 142910
PMIDs: 2991281, 15489334, 10698924, 11349148, 10391209
Pfam: PF00368

2.A.6.6.6  Liver/intestinal enterocyte brush border Niemann-Pick C1 like 1 (NPC1L1) protein; possibly responsible for ezetimibe-sensitive absorption of luminal lipids and cholesterol (Altmann et al., 2004; Davies et al., 2005; Liscum, 2007, Dixit et al. 2007). NPC1L1-dependent sterol uptake seems to be a clathrin-mediated endocytic process and is regulated by cellular cholesterol content (Betters and Yu, 2010).
Example: NPC1L1 of Homo sapiens (NP_037521) [Animals]
Substrates: cholesterol, sterol, lutein, lipid
Protein: NPC1L1 (Q9UHC9) - NPC1-like intracellular cholesterol transporter 1 - Homo sapiens (Human) - 12 TMS - Apical cell membrane / Multi-pass membrane protein
Structures: 3QNT
OMIM: 608010
PMIDs: 10783261, 14976318, 12690205, 15671032, 15604518, 15928087, 15679830
Pfam: PF02460

2.A.6.6.7  Niemann-Pick C-type protein (NPC) (1342 aas; 16 putative TMSs in a 1+3+1+5+1+5 arrangement)
Example: NPC of Dictyostelium discoideum (Q9TVK6) [Slime molds]
Substrates: cholesterol
Protein: npcA (Q9TVK6) - NPC1 protein - Dictyostelium discoideum (Slime mold) - 16 TMS
PMIDs: 15875012
Pfam: PF02460

2.A.6.6.8  Niemann-Pick C1 protein homologue-1, Ncr1; contains a sterol sensing domain. Catalyzes intracellular cholesterol release from endocytic organelles.
Example: Ncr-1 of Caenorhabditis elegans (Q19127) [Animals]
Substrates: cholesterol
Protein: ncr-1 (Q19127) - NPC intracellular cholesterol transporter 1 homolog 1 - Caenorhabditis elegans - 13 TMS - Membrane / Multi-pass membrane protein
PMIDs: 9851916, 10801441, 9211850, 17761667
Pfam: PF02460

2.A.6.6.9  Niemann-Pick C1 protein homologue-2, Ncr2; contains a sterol sensing domain. Catalyzes intracellular cholesterol release from endocytic organelles.
Example: Ncr-2 of Caenorhabditis elegans (P34389) 2.A.6.7: The (Largely Archaeal Putative) Hydrophobe/Amphiphile Efflux-3 (HAE3) Family [Animals]
Substrates: cholesterol
Protein: ncr-2 (P34389) - NPC intracellular cholesterol transporter 1 homolog 2 - Caenorhabditis elegans - 13 TMS - Membrane / Multi-pass membrane protein
PMIDs: 7906398, 9851916, 10801441
Pfam: PF02460

2.A.6.6.10  Uncharacterized pacific oyster protein of 926 aas and 6 - 10 TMSs. It is of unknown function, but has a large C-terminal domain that resembles 3-hydroxy-3-methylglutaryl-coenzyme A reductase.
Example: UP of Crassostrea angulata [Eukaryota, Metazoa, Mollusca]
Protein: K1QI94 - 3-hydroxy-3-methylglutaryl-coenzyme A reductase - Crassostrea gigas (Pacific oyster) - 7 TMS

2.A.6.6.11  3-hydroxy-3-methylglutaryl (HMG)-coenzyme A reductase of 438 aas and 1 or 0 TMSs. This protein resembles other HMG-CoA reductases which have N-terminal TMSs that show sequence similarity to RND transporters.
Example: 3HMG-coenzyme A reductase of Bdellovibrio bacteriovorus [Bacteria, Bdellovibrionota]
Substrates: electron
Protein: BD_RS07405 (Q6MMK1) - 3-hydroxy-3-methylglutaryl coenzyme A reductase - Bdellovibrio bacteriovorus (strain ATCC 15356 / DSM 50701 / NCIB 9529 / HD100) - 1 TMS

2.A.6.6.12  Niemann-Pick C1 protein, NPC1 of 1339 aas and 16 TMSs in a 1 + 3 + 1 +5 + 1 +5 arrangement. Trafficking of EhNPC1 and EhNPC2 during cholesterol uptake and phagocytosis as well as their association with molecules involved in endocytosis clearly suggest that these proteins play a key role in cholesterol uptake (Bolaños et al. 2016).
Example: NPC1 of Entamoeba histolytica [Eukaryota, Evosea]
Substrates: cholesterol
Protein: M3TK92 - Niemann-Pick C1 protein, putative - Entamoeba histolytica HM-1:IMSS-B - 15 TMS

2.A.6.6.13  Patched, PTCH1, Ptc1 or PTCH, SLC65 family) of 1447 aas and 12 TMSs. RND transporter-like receptor, regulates the activity of Smoothened of 7 TMSs via the Hedgehog (HH) pathway. The Na+ gradient may provide the energy for Patched activity (Myers et al. 2017). Possibly Patched1, chemiosmotically driven by the transmembrane Na+ gradient, regulates Smoothened. 3-d structures have been solved at ~ 3.5 Å resolution by cryoEM (Qi et al. 2018). This protein seems to have both transport and signalling functions, exporting cholesterol from the inner leaflet of the membrane out to the external environment. It displays a tunnel going through the membrane with a lateral opening, all large enough to accomodate cholesterol (Qi et al. 2018; Sommer and Lemmon 2018). The distrutribution of Smoothened on the primary cillium surface has been studied (Yoon et al. 2019). Patched (Ptc1) acts as a suppressor for Hedgehog (Hh) signaling by depleting sterols in the cytoplasmic membrane leaflet that are required for the activation of downstream regulators. The positive modulator Hh inhibits Ptc1's transport function by binding to Ptc1 and its co-receptors, which are locally concentrated in invaginated microdomains known as caveolae. Luo et al. 2021 reconstituted the mouse Ptc1 into lipid nanodiscs and determined its structure by cryoEM. The structure is similar to those in amphipol and detergents but displays various conformational differences in the transmembrane region. Although most particles are monomers, Ptc1 dimers were also observed with distinct interaction patterns and different membrane curvatures, some of which are reminiscent of caveolae. An extramembranous "hand-shake" region, rich in hydrophobic and aromatic residues, mediates inter-Ptc1 interactions under conditions of different membrane curvature, providing a plausible framework for Ptc1 clustering in the highly curved caveolae (Luo et al. 2021). Cholesterol regulates reception of the Hedgehog (Hh) signal in target cells. In vertebrates, cell-surface organelles called primary cilia function as compartments for the propagation of Hh signals. Various studies have led to the model that Patched-1 (PTCH1), the receptor for Hh ligands, uses its transporter-like activity to lower cholesterol accessibility in the membrane surrounding primary cilia (Kinnebrew et al. 2022). PTCH1 depletes accessible cholesterol in the outer leaflet of the membrane in a manner regulated by its ligand Sonic Hedgehog and the transmembrane potassium gradient. Kinnebrew et al. 2021 proposed that PTCH1 moves cholesterol from the outer to the inner leaflet of the membrane in exchange for potassium ion export. The transition between 'inward-open' and solvent 'occluded' states is accompanied by Na+ induced pinching of intracellular helical segments. Thus, the energetics and ion-coupling stoichiometries of PTCH1 transport mechanisms are revealed, whereby 1-3 Na+ or 2-3 K+ couple to cholesterol export, and provide a molecular description of transitions between distinct transport states (Ansell et al. 2023). PTCH1 inhibits the G protein-coupled receptor, Smoothened (SMO), via a debated mechanism involving modulation of ciliary cholesterol accessibility. There is an energetic barrier of ~15 to 20 kilojoules per mole for cholesterol export. The transition between "inward-open" and solvent "occluded" states is accompanied by Na+-induced pinching of intracellular helical segments. Thus, the findings illuminate the energetics and ion coupling stoichiometries of PTCH1 transport (Ansell et al. 2023).
Example: PTCH1 of Homo sapiens [Eukaryota, Metazoa, Chordata]
Substrates: sodium(1+), potassium(1+), cholesterol, sterol
Protein: PTCH1 (Q13635) - Protein patched homolog 1 - Homo sapiens (Human) - 12 TMS - Membrane / Multi-pass membrane protein
Structures: 6DMB, 6DMO, 6DMY, 6E1H, 6N7G, 6N7H, 6N7K, 6OEU, 6OEV, 6RMG, 6RTW, 6RTX, 6RTY, 6RVC, 6RVD

2.A.6.6.14  Patched-2 (Ptch2) of 1203 aas and 12 TMSs. It plays a role in epidermal development and may act as a receptor for Sonic hedgehog (SHH). The two principal luminal domains of Ptch1 (TC# 2.a.6.6.13) and Ptch2 are interchangeable; the sterol-sensing domains (SSDs) of Ptch-family members exhibit generic activities while the adjacent cytoplasmic and luminal domains determine their protein-specific activities (Fleet and Hamel 2018).
Example: Ptch2 of Homo sapiens [Eukaryota, Metazoa, Chordata]
Protein: PTCH2 (Q9Y6C5) - Protein patched homolog 2 - Homo sapiens (Human) - 12 TMS - Membrane / Multi-pass membrane protein

2.A.6.6.15  Niemann-Pick type C1 type 1a isoform A of 1287 aas and 14 TMSs. One TMS is N-terminal, one is at position 280 aa, and this is followed by another TMS at position 360 followed by the usual 5 + 1 + 5 TMs arrangement, where each of the 5 TMS units have these TMSs in a 3 + 2 TMS arrangement with a strong peak of amphipathicity between the third and the fourth TMSs. The ortholog regulates cholesterol transport and metamorphosis in the silkworm, Bombyx mori (Ke et al. 2020).
Example: NPC1 of Drosophila melanogaster (Fruit fly) [Eukaryota, Metazoa, Arthropoda]
Substrates: cholesterol
Protein: Npc1a (Q9VL24) - Niemann-Pick type C-1a, isoform A - Drosophila melanogaster (Fruit fly) - 14 TMS - Membrane / Multi-pass membrane protein

2.A.6.6.16  Sterol regulatory element-binding protein cleavage-activating protein, SCAP (SLC64 Family), an SSD domain-containing protein of 731 aas and 7 TMSs in a 1 + 5 + 1 TMS arrangement. The cholesterol-sensing protein Scap induces cholesterol synthesis by transporting membrane-bound transcription factors called sterol regulatory element-binding proteins (SREBPs) from the theendoplasmic reticulum (ER) to the Golgi apparatus for proteolytic activation. Transport requires interaction between Scap's two ER luminal loops (L1 and L7), which flank an intramembrane sterol-sensing domain (SSD). Cholesterol inhibits Scap transport by binding to L1, which triggers Scap's binding to Insig, an ER retention protein. Kober et al. 2021 used cryo-EM to elucidate two structures of full-length chicken Scap: (1) a wild-type free of Insigs and (2) mutant Scap bound to chicken Insig without cholesterol. L1 and L7 intertwine tightly to form a globular domain that acts as a luminal platform connecting the SSD to the rest of Scap. In the presence of Insig, this platform undergoes a large rotation accompanied by rearrangement of Scap's transmembrane helices. This conformational change may halt Scap transport of SREBPs and thereby inhibit cholesterol synthesis (Kober et al. 2021).
Example: SCAP of Gallus gallus (Chicken) [Eukaryota, Metazoa, Chordata]
Substrates: cholesterol, 25-hydroxycholesterol, sterol
Protein: Q5F3Q8 - SSD domain-containing protein - Gallus gallus (Chicken) - 7 TMS

2.A.6.6.17  Niemann-Pick C1-like 1 protein of 1327 as and ~15 TMSs in an arrangement of 1 (N-terminal) + 2 (residues 290 - 370) + 6 (in a 3 + 2 + 1 TMS arrangement) + 5 or 6 TMSs (in a 3 + 2 or 3 + 2 TMS arrangement) (Kui et al. 2021).
Example: NPC1L1 of Tupaia chinensis (Chinese tree shrew) [Eukaryota, Metazoa, Chordata]
Protein: QRM12747.1 - Niemann-Pick C1-like 1 protein - Tupaia chinensis - 13 TMS

2.A.6.6.18  SSD domain-containing protein, PTR-4 of 960 aas and 12 TMSs in a 1 + 5 + 1 + 5 TMS arrangement. The Caenorhabditis elegans Patched domain protein PTR-4 is required for proper organization of the precuticular apical extracellular matrix (Cohen et al. 2021).
Example: 2.A.6.7: The (Largely Archaeal Putative) Hydrophobe/Amphiphile Efflux-3 (HAE3) Family [Eukaryota, Metazoa, Nematoda, PTR-4 of Caenorhabditis elegans]
Protein: ptr-4 (Q95YD0) - SSD domain-containing protein - Caenorhabditis elegans - 12 TMS

2.A.6.6.53  -hydroxy-3-methylglutaryl (HMG)-CoA reductase Animals HMG-CoA reductase of Homo sapiens

Subfamily 2.A.6.7: The (Largely Archaeal Putative) Hydrophobe/Amphiphile Efflux-3 (HAE3) Family

2.A.6.7.1  Gene AF1229 Archaea ORF in Archaeoglobus fulgidus
Protein: O29039 - AF1229 - Archaeoglobus fulgidus - 12 TMS - Cell inner membrane / Multi-pass membrane protein
PMIDs: 9389475

2.A.6.7.2  Gene MJ1562 Archaea ORF in Methanococcus jannaschii
Protein: MJ1562 (Q58957) - Putative membrane protein MJ1562 - Methanocaldococcus jannaschii (strain ATCC 43067 / DSM 2661 / JAL-1 / JCM 10045 / NBRC 100440) (Methanococcus jannaschii) - 6 TMS - Cell membrane / Multi-pass membrane protein
PMIDs: 8688087

2.A.6.7.3  Bacterial HAE3 family member
Example: HAE3 family member of Myxococcus xanthus [Proteobacteria]
Protein: MXAN_RS31595 (Q1CY80) - Putative membrane protein - Myxococcus xanthus (strain DK 1622) - 12 TMS

2.A.6.7.4  Bacterial HAE3 family member
Example: HAE3 family member of Myxococcus xanthus [Proteobacteria]
Protein: MXAN_RS18190 (Q1D5Z2) - Putative membrane protein - Myxococcus xanthus (strain DK 1622) - 9 TMS

2.A.6.7.5  α-Proteobacteria
Example: Putative hopanoid transporter of Rhodopseudomonas palustris
Substrates: hopanoid
Protein: hpnN (B3QHB6) - Hopanoid transporter HpnN - Rhodopseudomonas palustris (strain TIE-1) - 12 TMS

2.A.6.7.6  Putative RND lipid exporter
Example: RND exporter of Rhodopirellula baltica 2.A.6.8: The Brominated, Aryl Polyene Pigment Exporter (APPE) Family [Planctomycetes]
Substrates: lipid
Protein: Q7UF33 - Similar to integral membrane protein - Rhodopirellula baltica (strain SH1) - 14 TMS

2.A.6.7.7  Putative lipid exporter of 797 aas and 12 TMSs.
Example: Putative exporter of Treponema brennaborense [Bacteria, Spirochaetota]
Substrates: lipid
Protein: F4LLK3 - Exporter of the RND superfamily protein-like protein - Treponema brennaborense (strain DSM 12168 / CIP 105900 / DD5/3) - 12 TMS

2.A.6.7.8  Hopanoid biosynthesis associated RND transporter like protein, HpnN of 877 aas and 12 TMSs. Hopanoid biosynthesis is one of the major mechanisms involved in multiple antimicrobial resistance of Bcc pathogens. The hpnN gene of B. multivorans encodes an integral membrane protein of the HpnN family of transporters, which is responsible for shuttling hopanoids to the outer membrane. Kumar et al. 2017 reported crystal structures of B. multivorans HpnN, revealing a dimeric molecule with an overall butterfly shape. Each subunit of the transporter contains 12 transmembrane helices and two periplasmic loops that suggest a plausible pathway for substrate transport. Further analyses indicated that HpnN is capable of shuttling hopanoid virulence factors from the outer leaflet of the inner membrane to the periplasm (Kumar et al. 2017).
Example: HpnN of Burkholderia multivorans [Bacteria, Pseudomonadota]
Substrates: hopanoid
Protein: J5C9U3 - Hopanoid biosynthesis associated RND transporter like protein HpnN - Burkholderia multivorans CF2 - 13 TMS

2.A.6.7.9  Uncharacterized MMLP family protein of 772 aas and 12 TMSs.
Example: UP of Thermotoga caldifontis [Bacteria, Thermotogota]
Protein: WP_052463483.1 - MMPL family transporter - Thermotoga caldifontis - 12 TMS

2.A.6.7.10  Putative exporter for the products of long chain alkane degradation (Gregson et al. 2018).
Example: 2.A.6.8: The Brominated, Aryl Polyene Pigment Exporter (APPE) Family [Bacteria, Pseudomonadota, RND exporter of Thalassolituus oleivorans MIL-1]
Protein: M5DWE4 - Uncharacterized protein - Thalassolituus oleivorans MIL-1 - 13 TMS

Subfamily 2.A.6.8: The Brominated, Aryl Polyene Pigment Exporter (APPE) Family

2.A.6.8.1  Xanthomonadin (brominated, aryl polyene pigment) exporter (to its outer membrane site), ORF4 BacteriaORF4 in the pig (pigment) gene locus of Xanthomonas oryzae pv. oryzae
Protein: Q9EY29 - Putative inner membrane protein - Xanthomonas oryzae pv. oryzae - 12 TMS - Cell inner membrane / Multi-pass membrane protein
PMIDs: 12057948

2.A.6.8.2  RND transporter. Encoded in a 17 cistron operon that appears in pathogenic proteobacteria including pathogenic E. coli strains, but not non-pathogenic E. coli strains like K12. May be involved in host associations (EE Allen, personal communication)
Example: RND transporter of E. coli 2.A.6.9: The Dispatched (Dispatched) Family [γ-Proteobacteria]
Protein: Q7AA53 - Hypothetical membrane protein - Escherichia coli O157:H7 - 11 TMS

2.A.6.8.3  RND superfamily, MMLP family transporter of 1126 aas in a 1 + 5 + 1 +5 + 1 TMS arrangement, followed by a hydrophilic domain, possibly with additional TMSs. This last domain may be a glycerol acyltransferase, based on NCBI annotations, suggesting that the RND transporter could be an exporter for an acylated lipid. This fusion of an RND porter to this domain is common in Bacteroidetes and Flavobacteria.
Example: MMLP family transporter of Flavobacterium johnsoniae [Bacteria, Bacteroidota]
Protein: WP_073408278.1 - MMPL family transporter - Flavobacterium johnsoniae - 13 TMS

2.A.6.8.4  Uncharacterized MMLP family protein of 742 aas and 12 TMSs.
Example: 2.A.6.9: The Dispatched (Dispatched) Family [Bacteria, Campylobacterota, UP of Campylobacter concisus]
Protein: WP_107848140.1 - hypothetical protein - Campylobacter concisus - 11 TMS

Subfamily 2.A.6.9: The Dispatched (Dispatched) Family

2.A.6.9.1  Dispatched, putative exporter of the cholesterol-modified peptide, hedgehog; sterol sensor protein (Ma et al., 2002). Loss prevents hedgehog signaling. (Nakano et al., 2004; Higgins, 2007).
Example: Dispatched of Drosophila melanogaster (AAF_23397) [Animals]
Protein: disp (Q9VNJ5) - Protein dispatched - Drosophila melanogaster (Fruit fly) - 12 TMS - Membrane / Multi-pass membrane protein
Structures: 6TBU, 6TD6
PMIDs: 10619433, 10731132, 12537572, 12537569, 12372301, 12586063, 17893096
Pfam: PF02460

2.A.6.9.2  Protein dispatched homolog 1 (MdispA)
Example: Animals Disp1 of Mus musculus
Substrates: sodium(1+), protein polypeptide chain
Protein: Disp1 (Q3TDN0) - Protein dispatched homolog 1 - Mus musculus (Mouse) - 12 TMS - Membrane / Multi-pass membrane protein
PMIDs: 12372301, 12421714, 16141072, 15489334, 12372258
Pfam: PF03176, PF02460